antxr2a (ZFIN:ZDB-GENE-060526-14)
GO-CAM causal activity model. Organism: Danio rerio.

Annotated activities:
- antxr2a has actin binding [PMID 23201782]
- antxr2a acts causally upstream of or within establishment of mitotic spindle orientation [PMID 23201782]
- antxr2a has small GTPase binding [PMID 23201782]
Other statements:
- antxr2a (located in cleavage furrow) [PMID 23201782]
- antxr2a (located in contractile ring) [PMID 23201782]
- antxr2a (located in cortical actin cytoskeleton) [PMID 23201782]
- antxr2a (located in endosome) [PMID 23201782]
- antxr2a (located in midbody) [PMID 23201782]
- antxr2a (located in plasma membrane) [PMID 23201782]